Lor (MGI:MGI:96816)
GO-CAM causal activity model. Organism: Mus musculus.

Annotated activities:
- Loricrin has structural constituent of cytoskeleton [PMID 2190691]
- Loricrin has structural constituent of skin epidermis [PMID 11038185]
Other statements:
- Loricrin (located in cornified envelope) [PMID 11698679]
- Loricrin (located in cornified envelope) [PMID 37115925]
- Loricrin (located in cytoplasm) [PMID 11698679]
- Loricrin (located in cytoplasmic side of plasma membrane) [PMID 2190691]